N-(1-((4-(3-carbamoylphenyl)-3,4-dimethylpiperidin-1-yl)methyl)-2-methylpropyl)-7-hydroxy-1,2,3,4-tetrahydroisoquinoline-3-carboxamide
Rattus norvegicus, Comparative Toxicogenomics Database, MeSH C551455

N-(1-((4-(3-carbamoylphenyl)-3,4-dimethylpiperidin-1-yl)methyl)-2-methylpropyl)-7-hydroxy-1,2,3,4-tetrahydroisoquinoline-3-carboxamide results in decreased activity of protein:
- Oprk1 (PMID 20372878)
